Regulon: SO4705 regulon
Organism: Shewanella woodyi ATCC 51908
Source: RegPrecise 3
Regulator type: Transcription factor
Regulation mode: repressor
Size: 2 genes in 2 operons
Method: comparative genomics reconstruction; positions are relative to the first gene's start codon
Regulator family: XRE
Regulator locus tag: Swoo_3044
Regulog: SO4705 - Shewanellaceae

Regulated operons:
- SO4705. Site: TTGTAGTCTAGCTAATTTTTCATTACAA at -84 (score 6.8). Genes: SO4705 (Swoo_3044): transcriptional regulator, XRE family.
- SO4706. Site: TTGTAATGAAAAATTAGCTAGACTACAA at -137 (score 6.8). Genes: SO4706 (Swoo_3043): Malate synthase-related protein.
